EC 7.2.2.4: ABC-type Na+ transporter (BRENDA)

Protein in Bacillus subtilis: natA (P46903), natB (P46904) [Ogura 2007, Cheng 1997]
Natural substrates and products in Bacillus subtilis: ATP + H2O + Na+[side 1] -> ADP + phosphate + Na+[side 2] [Ogura 2007]; ATP + H2O + Na+[side 1] -> ADP + phosphate + Na+[side 2] (the enzyme is an inducible, ABC transport system that catalyses ATP-dependent electrogenic Na+ extrusion without mechanistically coupled proton or K+ uptake) [Cheng 1997]
Substrates and products in Bacillus subtilis: ATP + H2O + Na+[side 1] -> ADP + phosphate + Na+[side 2] [Cheng 1997]; ATP + H2O + Rb+[side 1] -> ADP + phosphate + Rb+[side 2] [Cheng 1997]
Expression in Bacillus subtilis: up-regulated (the NatK-NatR response regulator system positively regulates the expression of the enzyme) [Ogura 2007]; up-regulated (expression of the operon is induced by ethanol and the carbonylcyanide p-chlorophenylhydrazone, and, more modestly, by Na+, and K+, but not by choline or a high concentration of sucrose) [Cheng 1997]
Localisation in Bacillus subtilis: membrane [Cheng 1997]
Cloning in Bacillus subtilis: expressed in Escherichia coli EP432 cells [Cheng 1997]
Purification in Bacillus subtilis: Ni-affinity column chromatography [Ogura 2007]
Names used in Bacillus subtilis: NatA [Ogura 2007, Cheng 1997]; natAB (operon name) [Ogura 2007, Cheng 1997]; natB [Ogura 2007, Cheng 1997]

Protein in Thermotoga maritima: TM_0543 (Q9WZ13) [Filippova 2014]
Natural substrates and products in Thermotoga maritima: ATP + H2O + Na+[side 1] -> ADP + phosphate + Na+[side 2] [Filippova 2014]
Localisation in Thermotoga maritima: membrane [Filippova 2014]
Subunits in Thermotoga maritima: dimer (x-ray crystallography) [Filippova 2014]
Crystal structure in Thermotoga maritima: hanging drop vapor diffusion method, using 28% (w/v) PEG400, 0.2 M CaCl2 and 0.1 M HEPES pH 7.5 [Filippova 2014]
Cloning in Thermotoga maritima: expressed in Escherichia coli [Filippova 2014]
Names used in Thermotoga maritima: ABC-type 2 transporter [Filippova 2014]; ABC-type Na+ efflux pump permease [Filippova 2014]; natAB [Filippova 2014]; TM0543 [Filippova 2014]

Protein in Cytobacillus firmus: studied in [Wei 1999]
Natural substrates and products in Cytobacillus firmus: ATP + H2O + Na+[side 1] -> ADP + phosphate + Na+[side 2] [Wei 1999]
Localisation in Cytobacillus firmus: membrane [Wei 1999]
Cloning in Cytobacillus firmus: expressed in Escherichia coli EP432 cells deficient in Na+ extrusion [Wei 1999]
Names used in Cytobacillus firmus: natCAB [Wei 1999]

Protein in Bacillus subtilis BD99: natA (P46903), natB (P46904) [Cheng 1997]
Natural substrates and products in Bacillus subtilis BD99: ATP + H2O + Na+[side 1] -> ADP + phosphate + Na+[side 2] (the enzyme is an inducible, ABC transport system that catalyses ATP-dependent electrogenic Na+ extrusion without mechanistically coupled proton or K+ uptake) [Cheng 1997]
Substrates and products in Bacillus subtilis BD99: ATP + H2O + Na+[side 1] -> ADP + phosphate + Na+[side 2] [Cheng 1997]; ATP + H2O + Rb+[side 1] -> ADP + phosphate + Rb+[side 2] [Cheng 1997]

Protein in Cytobacillus firmus 0F4: studied in [Wei 1999]
Natural substrates and products in Cytobacillus firmus 0F4: ATP + H2O + Na+[side 1] -> ADP + phosphate + Na+[side 2] [Wei 1999]

Protein in Thermotoga maritima ATCC 43589: TM_0543 (Q9WZ13) [Filippova 2014]
Natural substrates and products in Thermotoga maritima ATCC 43589: ATP + H2O + Na+[side 1] -> ADP + phosphate + Na+[side 2] [Filippova 2014]

Protein in Bacillus subtilis 168: natA (P46903), natB (P46904) [Ogura 2007]
Natural substrates and products in Bacillus subtilis 168: ATP + H2O + Na+[side 1] -> ADP + phosphate + Na+[side 2] [Ogura 2007]

References:
[Wei 1999] Wei, Y.; Guffanti, A.; Krulwich, T. Sequence analysis and functional studies of a chromosomal region of alkaliphilic Bacillus firmus 0F4 encoding an ABC-type transporter with similarity of sequence and Na+ exclusion capacity to the Bacillus subtilis NatAB transporter (1999), Extremophiles, 3, 113-120 .
[Filippova 2014] Filippova, E.; Tkaczuk, K.; Chruszcz, M.; Xu, X.; Savchenko, A.; Edwards, A.; Minor, W. Structural characterization of the putative ABC-type 2 transporter from Thermotoga maritima MSB8 (2014), J. Struct. Funct. Genomics, 15, 215-222 .
[Ogura 2007] Ogura, M.; Tsukahara, K.; Hayashi, K.; Tanaka, T. The Bacillus subtilis NatK-NatR two-component system regulates expression of the natAB operon encoding an ABC transporter for sodium ion extrusion (2007), Microbiology, 153, 667-675 .
[Cheng 1997] Cheng, J.; Guffanti, A.; Krulwich, T. A two-gene ABC-type transport system that extrudes Na+ in Bacillus subtilis is induced by ethanol or protonophore (1997), Mol. Microbiol., 23, 1107-1120 .